# (1E,3E)-4-Hydroxybuta-1,3-diene-1,2,4-tricarboxylate
KEGG compound C04324
Also called: 2-Hydroxy-4-carboxyhexa-2,4-dienedioate; 4-Carboxy-2-hydroxy-cis,cis-muconate; 4-Carboxy-2-hydroxyhexa-2,4-cis,cis-dienedioate; (1E,3E)-4-Hydroxybuta-1,3-diene-1,2,4-tricarboxylic acid

## Properties
* Formula: C7H6O7
* Exact mass: 202.0114
* Mol weight: 202.12

## Reactions
* Gallate + Oxygen <=> (1E,3E)-4-Hydroxybuta-1,3-diene-1,2,4-tricarboxylate (R03550, EC 1.13.11.57, 1.13.11.8)
* 4-Carboxy-4-hydroxy-2-oxoadipate <=> (1E,3E)-4-Hydroxybuta-1,3-diene-1,2,4-tricarboxylate + H2O (R04399, EC 4.2.1.-)
* 4-Carboxy-2-hydroxymuconate semialdehyde + NADP+ + H2O <=> (1E,3E)-4-Hydroxybuta-1,3-diene-1,2,4-tricarboxylate + NADPH + H+ (R04453)
* 4-Carboxy-2-oxo-3-hexenedioate <=> (1E,3E)-4-Hydroxybuta-1,3-diene-1,2,4-tricarboxylate (R04482, EC 5.3.3.10)
* (1E)-4-Oxobut-1-ene-1,2,4-tricarboxylate <=> (1E,3E)-4-Hydroxybuta-1,3-diene-1,2,4-tricarboxylate (R07839, EC 5.3.2.8)

## Pathways
* Benzoate degradation (map00362)
* Metabolic pathways (map01100)
* Microbial metabolism in diverse environments (map01120)

## Classification
* Lipids > FA  Fatty acyls > FA01 Fatty Acids and Conjugates > FA0117 Dicarboxylic acids

## Comment
* 4-oxalomesaconate (keto tautomer)

## Cross-references
* PubChem: 6979
* ChEBI: 17424
* LIPIDMAPS: LMFA01170072
* NIKKAJI: J2.374.674C
